Organism: Homo sapiens

Receptors in cell-cell communication lists:
1. ADORA1 (Adenosine receptor A1): listed by CellPhoneDB v5; Signaling by Adenosine; ligand-receptor
2. ADORA2A (Adenosine receptor A2a): listed by CellPhoneDB v5; Signaling by Adenosine; ligand-receptor
3. ADORA2B (Adenosine receptor A2b): listed by CellPhoneDB v5; Signaling by Adenosine; ligand-receptor
4. ADORA3 (Adenosine receptor A3): listed by CellPhoneDB v5; Signaling by Adenosine; ligand-receptor

Ligand: Adenosine (made or released through SLC29A4+NT5E)